KCTD14 (Homo sapiens): relations recorded in Comparative Toxicogenomics Database
This database curates links between chemicals and genes. Its gene-to-gene pairs are inferred by rule, often only because both genes are linked to the same chemical, so the cited papers may not show a direct effect.

KCTD14 has its expression controlled by NOG [PMID 27188386].
KCTD14 is affected by Copper [PMID 20971185]; Silver [PMID 26014281]; acrylamide [PMID 32763439]; amiodarone [PMID 19774075]; benzo[a]pyrene [PMID 27901495, 32234424]; bis(2-chloroethyl) sulfide [PMID 25102026]; copper(II) sulfate [PMID 19549813]; cyclosporin A [PMID 20106945, 25562108]; dorsomorphin [PMID 27188386]; entinostat [PMID 27188386]; methylmercury chloride [PMID 20864626, 23179753]; paracetamol [PMID 21420995, 26690555, 29067470, 33387578]; phenylmercury acetate [PMID 27188386]; potassium chromate [PMID 22714537]; quercetin [PMID 21632981]; urethane [PMID 28818685]; valproic acid [PMID 23179753, 24383497, 27188386].